RBP1: pathway-derived functional interactions
Reactome functional interaction network. Organism: Homo sapiens.

RBP1 inhibits (-) [inhibition] AKT1.
RBP1 inhibits (-) and is acted on by [activation, inhibition] RARA, RARB, RARG.
RBP1 is acted on by [catalysis] LRAT.
RBP1 is acted on by [expression control] NFIC, SP1.